MNXR148839: glucuronosyltransferase I

Reaction: UDP (MNXM1102128) + H(+) (MNXM1) + 3-O-(beta-D-glucuronosyl-(1->3)-beta-D-galactosyl-(1->3)-beta-D-galactosyl-(1->4)-beta-D-xylosyl)-L-serine residue (MNXM730348) = UDP-alpha-D-glucuronate (MNXM1104890) + O(3)-(beta-D-galactosyl-(1->3)-beta-D-galactosyl-(1->4)-beta-D-xylosyl)-L-serine residue (MNXM730272)
Mass and charge balanced.
Compounds:
- UDP (MNXM1102128; chebi:58223), C9H11N2O12P2, charge -3, SMILES O=C1C=CN([C@@H]2O[C@H](COP(=O)([O-])OP(=O)([O-])[O-])[C@@H](O)[C@H]2O)C(=O)N1
- H(+) (MNXM1; mnx:PROTON), H, charge 1, SMILES [H+]
- 3-O-(beta-D-glucuronosyl-(1->3)-beta-D-galactosyl-(1->3)-beta-D-galactosyl-(1->4)-beta-D-xylosyl)-L-serine residue (MNXM730348; chebi:132093), C26H40NO22*2, charge -1, SMILES [*]N[C@@H](CO[C@@H]1OC[C@@H](O[C@@H]2O[C@H](CO)[C@H](O)[C@H](O[C@@H]3O[C@H](CO)[C@H](O)[C@H](O[C@@H]4O[C@H](C(=O)[O-])[C@@H](O)[C@H](O)[C@H]4O)[C@H]3O)[C@H]2O)[C@H](O)[C@H]1O)C([*])=O
- UDP-alpha-D-glucuronate (MNXM1104890; chebi:58052), C15H19N2O18P2, charge -3, SMILES O=C1C=CN([C@@H]2O[C@H](COP(=O)([O-])OP(=O)([O-])O[C@H]3O[C@H](C(=O)[O-])[C@@H](O)[C@H](O)[C@H]3O)[C@@H](O)[C@H]2O)C(=O)N1
- O(3)-(beta-D-galactosyl-(1->3)-beta-D-galactosyl-(1->4)-beta-D-xylosyl)-L-serine residue (MNXM730272; chebi:132090), C20H33NO16*2, charge 0, SMILES [*]N[C@@H](CO[C@@H]1OC[C@@H](O[C@@H]2O[C@H](CO)[C@H](O)[C@H](O[C@@H]3O[C@H](CO)[C@H](O)[C@H](O)[C@H]3O)[C@H]2O)[C@H](O)[C@H]1O)C([*])=O
EC numbers: 2.4.1.135 (galactosylgalactosylxylosylprotein 3-beta-glucuronosyltransferase)

The same reaction in each source database:
- MetaCyc 2.4.1.135-RXN: UDP-alpha-D-glucuronate + a 3-O-[beta-D-galactosyl-(1->3)-beta-D-galactosyl-(1->4)-beta-D-xylosyl]-L-seryl-[protein] => UDP + a 3-O-[beta-D-GlcA-(1->3)-beta-D-Gal-(1->3)-beta-D-Gal-(1->4)-beta-D-Xyl]-[core protein] + H+
- ModelSEED rxn17515 (glucuronosyltransferase I; 2.4.1.135-RXN.c; UDP-glucuronate:3-beta-D-galactosyl-4-beta-D-galactosyl-O-beta-D-xylosyl-protein D-glucuronosyltransferase; UDP-glucuronate:3-beta-D-galactosyl-4-beta-D-galactosyl-O-beta-D-xylosylprotein D-glucuronosyltransferase; galactosylgalactosylxylosylprotein 3-beta-glucuronosyltransferase; uridine diphosphate glucuronic acid:acceptor glucuronosyltransferase): UDPglucuronate + Gal-Gal-Xyl-Proteins = UDP + GlcA-Gal-Gal-Xyl-Proteins
- ModelSEED rxn17516 (glucuronosyltransferase I; 2.4.1.135-RXN.g; UDP-glucuronate:3-beta-D-galactosyl-4-beta-D-galactosyl-O-beta-D-xylosyl-protein D-glucuronosyltransferase; UDP-glucuronate:3-beta-D-galactosyl-4-beta-D-galactosyl-O-beta-D-xylosylprotein D-glucuronosyltransferase; galactosylgalactosylxylosylprotein 3-beta-glucuronosyltransferase; uridine diphosphate glucuronic acid:acceptor glucuronosyltransferase): UDPglucuronate + Gal-Gal-Xyl-Proteins = UDP + GlcA-Gal-Gal-Xyl-Proteins
- ModelSEED rxn37922 (2.4.1.135-RXN.e; UDP-glucuronate:3-beta-D-galactosyl-4-beta-D-galactosyl-O-beta-D-xylosyl-protein D-glucuronosyltransferase; UDP-glucuronate:3-beta-D-galactosyl-4-beta-D-galactosyl-O-beta-D-xylosylprotein D-glucuronosyltransferase; galactosylgalactosylxylosylprotein 3-beta-glucuronosyltransferase; glucuronosyltransferase I; uridine diphosphate glucuronic acid:acceptor glucuronosyltransferase): UDPglucuronate + Gal-Gal-Xyl-Proteins = UDP + GlcA-Gal-Gal-Xyl-Proteins
